zap70 (ZFIN:ZDB-GENE-050522-257)
GO-CAM causal activity model. Organism: Danio rerio.

Annotated activities:
- zap70 acts causally upstream of or within positive regulation of cell migration involved in sprouting angiogenesis [mutant phenotype: PMID 20096681]
- zap70 acts causally upstream of or within lymphangiogenesis [genetic interaction: PMID 20096681]